# C12: Ubiquitin C-terminal hydrolase
Class: enzyme

Members:
BRCA1 associated deubiquitinase 1: BAP1 (BRCA1 associated deubiquitinase 1)
ubiquitin C-terminal hydrolase L1: UCHL1 (ubiquitin C-terminal hydrolase L1)
ubiquitin C-terminal hydrolase L3: UCHL3 (ubiquitin C-terminal hydrolase L3)